# FadR regulon

Organism: Photorhabdus luminescens subsp. laumondii TTO1
Source: RegPrecise 3
Regulator type: Transcription factor
Regulation mode: activator (repressor)
Size: 13 genes in 11 operons
Method: comparative genomics reconstruction; positions are relative to the first gene's start codon

Regulated operons:
- yebV. Site: CACTGGTCTTACCTGTT at -39 (score 4.8). Genes: yebV (plu2685): hypothetical protein.
- fadR. Site: TTCTGATATAATTTCAT at -57 (score 3.2). Genes: fadR (plu2562): Transcriptional regulator for fatty acid degradation FadR, GntR family.
- fadL. Sites: AACTCACACTACCTCTT at -277 (score 3.8); AACTGGTCTGATTTGTC at -94 (score 4.7). Genes: fadL (plu3202): Long-chain fatty acid transport protein.
- fadD. Site: AACTGGTACGCTGAGTT at -95 (score 4.7). Genes: fadD (plu2134): Long-chain-fatty-acid--CoA ligase (EC 6.2.1.3).
- fabA. Site: GTCTGATCGGAGTTGTT at -75 (score 3.2). Genes: fabA (plu1772): 3-hydroxydecanoyl-[acyl-carrier-protein] dehydratase (EC 4.2.1.60).
- fadE. Site: AACAGGTCCGACCTCTG at -57 (score 4.6). Genes: fadE (plu1192): Acyl-CoA dehydrogenase, short-chain specific (EC 1.3.99.2).
- fadH. Site: CACTCATCCGACCACTT at -89 (score 4.7). Genes: fadH (plu3990): 2,4-dienoyl-CoA reductase [NADPH] (EC 1.3.1.34).
- fadI-fadJ. Site: ATCAGGTCAGACCTGTC at -81 (score 4.7). Genes: fadI (plu3201): FadI component of anaerobic fatty acid oxidation complex; fadJ (plu3200): FadJ component of anaerobic fatty acid oxidation complex.
- fadB-fadA. Site: ATCTGGTCATACCAGAT at -43 (score 5). Genes: fadB (plu4402): fatty oxidation complex, alpha subunit FadB; fadA (plu4403): fatty oxidation complex, beta subunit FadA.
- iclR. Site: CACACATCGGATGAGTG at -86 (score 3.2). Genes: iclR (plu4392): Acetate operon transcriptional repressor, IclR family.
- fabB. Site: TCCTGATCGGACTTGTT at -96 (score 3.3). Genes: fabB (plu3184): 3-oxoacyl-(acyl carrier protein) synthase.

Biological process: Fatty acid degradation
Effector: Palmitoyl-CoA; Oleoyl-CoA
Regulator family: GntR/Others
Regulator locus tag: plu2562
Regulog: FadR - Enterobacteriales
